4-hydroxybutyric acid
Danio rerio, Comparative Toxicogenomics Database, MeSH C111420

Effects on cell and tissue processes:
- [1-Methyl-4-phenyl-1,2,3,6-tetrahydropyridine affects carboxylic acid metabolic process] which results in increased abundance of 4-hydroxybutyric acid, in Embryo, Nonmammalian (PMID 38925209)
- nicotinamide-beta-riboside inhibits the reaction [[1-Methyl-4-phenyl-1,2,3,6-tetrahydropyridine affects carboxylic acid metabolic process] which results in increased abundance of 4-hydroxybutyric acid], in Embryo, Nonmammalian (PMID 38925209)
- [[Cadmium co-treated with [Polyvinyl Chloride results in increased abundance of Microplastics]] affects metabolic process] which results in decreased abundance of 4-hydroxybutyric acid, in Intestines (PMID 39288879)
- [[Polypropylenes results in increased abundance of Microplastics] which affects metabolic process] which results in decreased abundance of 4-hydroxybutyric acid, in Intestines (PMID 39288879)
